Glycine biosynthesis in Trichodesmium erythraeum (strain IMS101)

Class: Amino-acid biosynthesis

Sub-pathway: glycine from L-serine
Step 1 of 1: Serine hydroxymethyltransferase, gene glyA (Tery_2660), UniProt Q111H1, EC 2.1.2.1
  (6R)-5,10-methylene-5,6,7,8-tetrahydrofolate + glycine + H2O = (6S)-5,6,7,8-tetrahydrofolate + L-serine [RHEA:15481]
  Cofactors: pyridoxal 5'-phosphate
  Location: Cytoplasm
  Function: Catalyzes the reversible interconversion of serine and glycine with tetrahydrofolate (THF) serving as the one-carbon carrier. This reaction serves as the major source of one-carbon groups required for the biosynthesis of purines, thymidylate, methionine, and other important biomolecules. Also exhibits THF-independent aldolase activity toward beta-hydroxyamino acids, producing glycine and aldehydes, via a retro-aldol mechanism.
  Evidence for the pathway: by sequence model
